Organism: Homo sapiens
Source: CORUM
Cell line: HEK293 cells
Purification: coimmunoprecipitation
Reference: PMID 20818396

Subunits (4):
- PIK3R4 (phosphoinositide-3-kinase regulatory subunit 4): Phosphoinositide 3-kinase regulatory subunit 4
- BECN1 (beclin 1): Beclin-1
- SLAMF1 (signaling lymphocytic activation molecule family member 1): Signaling lymphocytic activation molecule
- PIK3C3 (phosphatidylinositol 3-kinase catalytic subunit type 3): Phosphatidylinositol 3-kinase catalytic subunit type 3

Complex: VPS34-VPS15-BECLIN1-SLAMF1 complex
SLAMF1 is a microbial sensor that recognizes bacterial surface proteins embedded in the outer membrane of most Gram-negative bacteria. SLAMF1 recruits the VPS34-VPS15-BECLIN1 complex to the early phagosome to induce NOX2 activity by accumulation of PtdIns(3)P in the lipid bilayer of the phagosome. Thus, SLAMF1 regulates two main bactericidal processes: phagosome maturation and the production of free radical species by the NOX2 complex. (PMID:20818396, 22493499)
Synonyms: PIK3C3-PIK3R4-BECN1-SLAMF1 complex
Functions: pattern recognition receptor signaling pathway; positive regulation of superoxide anion generation; defense response to bacterium; innate immune response; positive regulation of phagocytosis; positive regulation of phosphatidylinositol 3-kinase/protein kinase B signal transduction; phagosome maturation
